# oocyte secreted
Organism: Homo sapiens
Source: HGNC, functional category of intercellular communication
Parent category: ligand

Members (6):
1. OOSP1, OOSP2, OOSP3, OOSP4A, OOSP4B, PLAC1